Organism: Homo sapiens
Source: CollecTRI2
Regulator class: other regulator or complex
Content: signed links from curated resources and from text mining of abstracts (ExTRI2); counts in brackets are statements of an increase or a decrease

Activated targets (1):
- GLI1 (GLI family zinc finger 1): Pavlidis2021 (0 up, 2 down); PMID 28869610

Regulator: ACTRT1 (actin related protein T1)
